trimazosin
Homo sapiens, Comparative Toxicogenomics Database, MeSH C005185

Interactions in context:
- trimazosin inhibits the reaction [SLC22A3 protein results in increased uptake of 1-Methyl-4-phenylpyridinium] (PMID 12411423)
